Ligand: BF-1
Type: synthetic organic

Targets:
5-HT2A receptor [HTR2A] (antagonist; pKi 8.6; human; PMID 25666387)
5-HT2B receptor [HTR2B] (antagonist, selective; pKi 10.1; human; PMID 25666387)